A compound

Properties:
* Sequence: Val Gln Thr Val Pro Leu Ser Arg Leu Phe Asp His Ala Met Leu Gln Ala His Arg Ala His Gln Leu Ala Ile Asp Thr Tyr Gln Glu Phe Glu Glu Thr Tyr Ile Pro Lys Asp Gln Lys Tyr Ser Phe Leu His Asp Ser Gln Thr Ser Phe Cys Phe Ser Asp Ser Ile Pro Thr Pro Ser Asn Met Glu Glu Thr Gln Gln Lys Ser Asn Leu Glu Leu Leu Arg Ile Ser Leu Leu Leu Ile Glu Ser Trp Leu Glu Pro Val Arg Phe Leu Arg Ser Met Phe Ala Asn Asn Leu Val Tyr Asp Thr Ser Asp Ser Asp Asp Tyr His Leu Leu Lys Asp Leu Glu Glu Gly Ile Gln Thr Leu Met Gly Arg Leu Glu Asp Gly Ser Arg Arg Thr Gly Gln Ile Leu Lys Gln Thr Tyr Ser Lys Phe Asp Thr Asn Ser His Asn His Asp Ala Leu Leu Lys Asn Tyr Gly Leu Leu Tyr Cys Phe Arg Lys Asp Met Asp Lys Val Glu Thr Phe Leu Arg Met Val Gln Cys Arg Ser Val Glu Gly Ser Cys Gly Phe
* Type: Peptide
* Organism: Homo sapiens

Classification:
* Bioactive peptides > Gonadal peptides > Placental peptide

The compound described above: Placental lactogen
KEGG compound C18210
Also called: Chorionic somatomammotropin hormone; PL

Cross-references:
* PubChem: 103061392
* ChEBI: 81588
